cis-cyclopropane-methoxy-meroacid-1-mycolate-ppm (cpd16942) in ModelSEED biochemistry

formula C96H186O15P2, charge -2, mass 1640.0

Formed in:
- H+ + cis-cyclopropane-methoxy-meroacid-1-mycolate + Polyprenyl-mannose <=> H2O + cis-cyclopropane-methoxy-meroacid-1-mycolate-ppm (rxn13523)
Consumed in:
- H+ + Trehalose 6-phosphate + cis-cyclopropane-methoxy-meroacid-1-mycolate-ppm <=> cis-methoxy1-trehalose-monomyclolate-phosphate + Polyprenyl-mannose (rxn13555)